EC 5.5.1.7: Chloromuconate cycloisomerase (BRENDA)
Reaction: (2R)-2-chloro-2,5-dihydro-5-oxofuran-2-acetate = 3-chloro-cis,cis-muconate
Class: Isomerases > Intramolecular lyases > Intramolecular lyases (only sub-subclass identified to date)
Synonyms: 2-chloro-5-oxo-2,5-dihydrofuran-2-acetate lyase (decyclizing), 2-chloromuconate cycloisomerase, 2CMA-cycloisomerase, CMC, CMCI, Isomerase, chloromuconate cyclo-, MLE II, Muconate cycloisomerase II, Rho-2-CMCl
KEGG pathways: Chlorocyclohexane and chlorobenzene degradation; Microbial metabolism in diverse environments
MetaCyc pathways: 2,4-dichlorotoluene degradation; 2,5-dichlorotoluene degradation; 3,4-dichlorotoluene degradation; 3-chlorocatechol degradation I (ortho); 3-chlorocatechol degradation II (ortho); 4,5-dichlorocatechol degradation; 4-chlorocatechol degradation; 4-methylcatechol degradation (ortho cleavage); 5-chloro-3-methyl-catechol degradation; chlorosalicylate degradation
BRENDA pathways: 3-chlorocatechol degradation

Protein:
- Pseudomonas sp., Delftia acidovorans, Alcaligenes sp., Alcaligenes sp. A7-2, Cupriavidus necator, Rhodococcus opacus, Ralstonia sp., Ralstonia sp. PS12 [Schmidt 1980a, Hinteregger 1993, Ngai 1988, Schmidt 1984, Kleywegt 1996, Eulberg 1998, Pollmann 2005, Kumar 2016]
- 14p1; Xanthobacter flavus [Sommer 1997]
- 1CP; Rhodococcus erythropolis [Solyanikova 1995]
- B13; Pseudomonas sp., Pseudomonas sp. B13 [Mazur 1994, Schmidt 1980b, Schmidt 1984, Schwien 1988]
- DH1(pDC100), pAC27-encoded enzyme; Escherichia coli [Vollmer 1995]
- JMP134(pJP4); Cupriavidus necator JMP134(pJP4) [Don 1985]
- a transposon mutant of JMP134; Cupriavidus necator RD330 [Schmidt 1988]
- basonym Alcaligenes eutrophus; Cupriavidus necator [Hoier 1994]
- basonym Alcaligenes eutrophus; JMP134(pJP4); Cupriavidus necator [Don 1985]
- basonym Alcaligenes eutrophus; JMP134, pJP4-encoded enzyme; Cupriavidus necator [Vollmer 1995]
- basonym Alcaligenes eutrophus; a transposon mutant of JMP134; Cupriavidus necator [Schmidt 1988]
- strain1CP; Rhodococcus opacus, Rhodococcus opacus 1CP [Moiseeva 2001]
- clcB2 (Q8G9L1); Rhodococcus opacus [Kolomytseva 2014]

Reaction and mechanism:
- (2R)-2-chloro-2,5-dihydro-5-oxofuran-2-acetate = 3-chloro-cis,cis-muconate (syn cycloisomerization); Pseudomonas sp. [Mazur 1994]

Natural substrates and products:
- enzyme is involved in the 2,4-dichlorophenoxyacetate degradation pathway; Cupriavidus necator [Hoier 1994]
- induced at low levels in strain RD330 by 3-chlorobenzoate and its metabolites; Cupriavidus necator, Cupriavidus necator RD330 [Schmidt 1988]
- key enzyme in a modified ortho-pathway in cells utilizing 2-chlorophenol via a 3-chlorocatechol branch of a modified ortho-pathway; Rhodococcus opacus, Rhodococcus opacus 1CP [Moiseeva 2001]
- rate-limiting step in the conversion of dichloromuconate to chloromaleylacetate; Xanthobacter flavus [Sommer 1997]
- the enzyme is involved in the degradation of 3,5-dichlorocatechol; Pseudomonas sp., Pseudomonas sp. B13 [Schwien 1988]
- 2,4-dichloro-cis,cis-muconate -> 2-chlorodienelactone; Cupriavidus necator [Kumar 2016]

Substrates and products:
- completely inactive with 2-fluoro-cis,cis-muconate; Pseudomonas sp., Alcaligenes sp., Pseudomonas sp. B13, Alcaligenes sp. A7-2 [Schmidt 1984]
- no activity with cis,cis-muconate, 3-chloromuconate, 3-methylmuconate and 2,4-dichloromuconate; Rhodococcus opacus, Rhodococcus opacus 1CP [Moiseeva 2001]
- (+)-2-Chloromuconolactone -> trans-4-Carboxymethylenebut-2-en-4-olide + Cl-; Escherichia coli, Cupriavidus necator [Vollmer 1995]
- (+)-5-Chloromuconolactone -> trans-4-Carboxymethylenebut-2-en-4-olide + Cl-; Escherichia coli, Cupriavidus necator [Vollmer 1995]
- (+)-5-Chloromuconolactone elimination of chloride is not catalyzed; products: trans-4-Carboxymethylenebut-2-en-4-olide + Cl-; Rhodococcus erythropolis [Solyanikova 1995]
- 2,4-dichloro-cis,cis-muconate -> (not stated); Rhodococcus erythropolis [Solyanikova 1995]
- 2,4-dichloro-cis,cis-muconate -> ?; Xanthobacter flavus, Escherichia coli, Cupriavidus necator [Sommer 1997, Vollmer 1995]
- 2,5-Dichloro-cis,cis-muconate -> ?; Xanthobacter flavus [Sommer 1997]
- 2-chloro-3-methylmuconate -> 5-chloro-4-methylmuconolactone + 2-chloro-3-methylmuconolactone; Ralstonia sp., Ralstonia sp. PS12 [Pollmann 2005]
- 2-chloro-4-methylmuconate -> 5-chloro-3-methylmuconolactone + 2-chloro-4-methylmuconolactone; Ralstonia sp., Ralstonia sp. PS12 [Pollmann 2005]
- 2-Chloro-cis,cis-muconate -> 4-Carboxymethyl-2-chloro-but-2-en-4-olide; Pseudomonas sp., Pseudomonas sp. B13, Xanthobacter flavus, Rhodococcus opacus [Schmidt 1980b, Sommer 1997, Kolomytseva 2014]
- 2-Chloro-cis,cis-muconate -> 4-Carboxymethyl-2-chloro-but-2-en-4-olide (65% of the activity relative to 2-methyl-cis,cis-muconate; product: trans-4-carboxymethylenebut-2-en-4-olide is produced after dehalogenation); Pseudomonas sp. [Schmidt 1980a]
- 2-Chloro-cis,cis-muconate -> 4-Carboxymethyl-2-chloro-but-2-en-4-olide (product: trans-4-carboxymethylenebut-2-en-4-olide is produced after dehalogenation); Escherichia coli, Cupriavidus necator [Vollmer 1995]
- 2-Chloro-cis,cis-muconate -> 5-Chloromuconolactone; Rhodococcus opacus, Rhodococcus opacus 1CP [Moiseeva 2001]
- 2-Chloro-cis,cis-muconate r; products: 5-Chloromuconolactone the enzyme is unable to catalyze dehalogenation; Rhodococcus erythropolis [Solyanikova 1995]
- 2-Methyl-cis,cis-muconate -> (not stated); Rhodococcus erythropolis [Solyanikova 1995]
- 2-Methyl-cis,cis-muconate -> ?; Delftia acidovorans, Delftia acidovorans CA28, Xanthobacter flavus [Hinteregger 1993, Sommer 1997]
- 2-Methyl-cis,cis-muconate -> ? (most effective substrate); Pseudomonas sp. [Schmidt 1980a]
- 3-Bromo-cis,cis-muconate -> 5-bromomuconolactone; Pseudomonas sp., Pseudomonas sp. B13 [Mazur 1994]
- 3-chloro-2-methylmuconate -> 5-methyl-cis-dienelactone + 2-chloro-3-methylmuconolactone; Ralstonia sp., Ralstonia sp. PS12 [Pollmann 2005]
- 3-chloro-2-methylmuconolactone + 3-chloro-2-methylmuconolactone -> ?; Ralstonia sp., Ralstonia sp. PS12 [Pollmann 2005]
- 3-Chloro-cis,cis-muconate -> cis-4-Carboxymethylenebut-2-en-4-olide; Rhodococcus erythropolis, Xanthobacter flavus, Escherichia coli, Cupriavidus necator, Rhodococcus opacus [Solyanikova 1995, Sommer 1997, Vollmer 1995, Kolomytseva 2014]
- 3-Chloro-cis,cis-muconate -> cis-4-Carboxymethylenebut-2-en-4-olide (73% of the activity relative to 2-methyl-cis,cis-muconate); Pseudomonas sp. [Schmidt 1980a]
- 3-Chloro-cis,cis-muconate -> cis-4-Carboxymethylenebut-2-en-4-olide (about 90% of the activity compared to 2-methyl-cis,cis-muconate); Delftia acidovorans, Delftia acidovorans CA28 [Hinteregger 1993]
- 3-Chloro-cis,cis-muconate -> cis-4-Carboxymethylenebut-2-en-4-olide (product: corresponding (E)-dienenlactone); Pseudomonas sp., Pseudomonas sp. B13 [Mazur 1994]
- 3-Fluoro-cis,cis-muconate -> (not stated); Rhodococcus erythropolis [Solyanikova 1995]
- 3-Methyl-cis,cis-muconate -> (not stated); Rhodococcus erythropolis [Solyanikova 1995]
- 3-Methyl-cis,cis-muconate -> ?; Xanthobacter flavus, Rhodococcus opacus [Sommer 1997, Kolomytseva 2014]
- 3-Methyl-cis,cis-muconate -> ? (84% of the activity relative to 2-methyl-cis,cis-muconate); Pseudomonas sp. [Schmidt 1980a]
- 4-chloro-2-methylmuconate -> 2-methyl-cis-dienelactone + 3-chloro-5-methylmuconolactone; Ralstonia sp., Ralstonia sp. PS12 [Pollmann 2005]
- cis,cis-Muconate -> (not stated); Rhodococcus erythropolis [Solyanikova 1995]
- cis,cis-Muconate -> ?; Xanthobacter flavus, Cupriavidus necator, Rhodococcus opacus [Sommer 1997, Vollmer 1995, Kolomytseva 2014]
- cis,cis-Muconate -> ? (36% of the activity relative to 2-methyl-cis,cis-muconate); Pseudomonas sp. [Schmidt 1980a]
- cis,cis-Muconate -> ? (about 30% of the activity compared to 2-methyl-cis,cis-muconate); Delftia acidovorans, Delftia acidovorans CA28 [Hinteregger 1993]
- completely inactive with 2-fluoro-cis,cis-muconate; products: (not stated); Rhodococcus erythropolis [Solyanikova 1995]

KM:
- 0.0134 mM for 3-methyl-cis,cis-muconate; Pseudomonas sp. [Schmidt 1980a]
- 0.0182 mM for 2,4-dichloro-cis,cis-muconate; Cupriavidus necator [Vollmer 1995]
- 0.0309 mM for 2-methyl-cis,cis-muconate; Pseudomonas sp. [Schmidt 1980a]
- 0.0487 mM for 3-methyl-cis,cis-muconate (pH and temperature not specified in the publication); Rhodococcus opacus [Kolomytseva 2014]
- 0.05 mM for 3-chloro-cis,cis-muconate; Delftia acidovorans [Hinteregger 1993]
- 0.0559 mM for 2-chloro-cis,cis-muconate (pH and temperature not specified in the publication); Rhodococcus opacus [Kolomytseva 2014]
- 0.0601 mM for 2-chloro-cis,cis-muconate; Pseudomonas sp. [Schmidt 1980a]
- 0.065 mM for 2-methyl-cis,cis-muconate; Delftia acidovorans [Hinteregger 1993]
- 0.0781 mM for 2-chloro-cis,cis-muconate (measurement of substrate consumption); Cupriavidus necator [Vollmer 1995]
- 0.0813 mM for cis,cis-muconate (pH and temperature not specified in the publication); Rhodococcus opacus [Kolomytseva 2014]
- 0.083 mM for cis,cis-muconate; Delftia acidovorans [Hinteregger 1993]
- 0.0928 mM for cis,cis-muconate; Pseudomonas sp. [Schmidt 1980a]
- 0.0928 mM for cis,cis-muconate (3-chloro-cis,cis-muconate); Cupriavidus necator [Vollmer 1995]
- 0.1286 mM for 3-chloro-cis,cis-muconate; Pseudomonas sp. [Schmidt 1980a]
- 0.1429 mM for 2-chloro-cis,cis-muconate; Rhodococcus opacus [Moiseeva 2001]
- 0.274 mM for (+)-2-Chloromuconolactone (measurement of substrate consumption); Cupriavidus necator [Vollmer 1995]
- 0.287 mM for 2-chloro-cis,cis-muconate (measurement of product formation); Cupriavidus necator [Vollmer 1995]
- 0.805 mM for (+)-5-chloromuconolactone; Cupriavidus necator [Vollmer 1995]
- 0.819 mM for (+)-2-Chloromuconolactone (measurement of product formation); Cupriavidus necator [Vollmer 1995]
- 1.24 mM for 3-chloro-cis,cis-muconate (pH and temperature not specified in the publication); Rhodococcus opacus [Kolomytseva 2014]

kcat:
- 10.3 s-1 for 2-chloro-cis,cis-muconate (measurement of product formation); Cupriavidus necator [Vollmer 1995]
- 171000 s-1 for 2-chloro-cis,cis-muconate; Rhodococcus opacus [Moiseeva 2001]
- 2.12 s-1 for (+)-2-Chloromuconolactone (measurement of substrate consumption); Cupriavidus necator [Vollmer 1995]
- 24.66 s-1 for cis,cis-muconate (pH and temperature not specified in the publication); Rhodococcus opacus [Kolomytseva 2014]
- 24.7 s-1 for (+)-5-chloromuconolactone; Cupriavidus necator [Vollmer 1995]
- 3.2 s-1 for 3-methyl-cis,cis-muconate (pH and temperature not specified in the publication); Rhodococcus opacus [Kolomytseva 2014]
- 3.6 s-1 for 2-chloro-cis,cis-muconate (pH and temperature not specified in the publication); Rhodococcus opacus [Kolomytseva 2014]
- 3.83 s-1 for 2-chloro-cis,cis-muconate (measurement of substrate consumption); Cupriavidus necator [Vollmer 1995]
- 3.95 s-1 for (+)-2-Chloromuconolactone (measurement of product formation); Cupriavidus necator [Vollmer 1995]
- 44.7 s-1 for 2,4-dichloro-cis,cis-muconate; Cupriavidus necator [Vollmer 1995]
- 57.7 s-1 for 3-chloro-cis,cis-muconate; Cupriavidus necator [Vollmer 1995]
- 8.8 s-1 for 3-chloro-cis,cis-muconate (pH and temperature not specified in the publication); Rhodococcus opacus [Kolomytseva 2014]

kcat/KM:
- 303 mM-1 s-1 for cis,cis-muconate (pH and temperature not specified in the publication); Rhodococcus opacus [Kolomytseva 2014]
- 6.66 mM-1 s-1 for 3-chloro-cis,cis-muconate (pH and temperature not specified in the publication); Rhodococcus opacus [Kolomytseva 2014]
- 65 mM-1 s-1 for 2-chloro-cis,cis-muconate (pH and temperature not specified in the publication); Rhodococcus opacus [Kolomytseva 2014]
- 65 mM-1 s-1 for 3-methyl-cis,cis-muconate (pH and temperature not specified in the publication); Rhodococcus opacus [Kolomytseva 2014]

Specific activity:
- 0.058 µmol/min/mg; Delftia acidovorans [Hinteregger 1993]
- 18 µmol/min/mg; Rhodococcus opacus [Moiseeva 2001]
- 2.8 µmol/min/mg; Pseudomonas sp. [Ngai 1988]

Source tissue:
- culture condition:3-chlorobenzoate-grown cell; Pseudomonas sp. [Schmidt 1980b, Schmidt 1984, Schwien 1988]
- culture condition:4-chlorophenol-grown cell; Rhodococcus erythropolis [Solyanikova 1995]
- culture condition:benzoate-grown cell; Rhodococcus erythropolis [Solyanikova 1995]
- culture condition:chlorobenzene-induced cell; Xanthobacter flavus [Sommer 1997]
- culture condition:chlorobenzoate-grown cell; Pseudomonas sp. [Ngai 1988]

Subunits:
- x * 38000-40000, SDS-PAGE; Cupriavidus necator [Vollmer 1995]
- x * 39000, SDS-PAGE; Escherichia coli [Vollmer 1995]
- x * 39780, calculation from nucleotide sequence; Pseudomonas sp. [Ngai 1988]
- homooctamer; Rhodococcus opacus [Kolomytseva 2014]
- x * 40000-42000, SDS-PAGE; Rhodococcus erythropolis [Solyanikova 1995]

Molecular weight:
- 230000 250000 gel filtration, nondenaturing electrophoresis; Rhodococcus erythropolis [Solyanikova 1995]
- 39000 Da (x * 39000, SDS-PAGE); Escherichia coli [Vollmer 1995]
- 39780 Da (x * 39780, calculation from nucleotide sequence); Pseudomonas sp. [Ngai 1988]

pH optimum:
- 5.7 (in borate-phosphate-acetate buffer); Rhodococcus opacus [Moiseeva 2001]
- 6.2 (in bis-Tris-HCl and Tris-HCl buffer); Rhodococcus opacus [Moiseeva 2001]
- 7.5; Delftia acidovorans [Hinteregger 1993]

pH range:
- 6-8.5 (pH 6: about 60% of maximal activity, pH 8.5: about 40% of maximal activity); Delftia acidovorans [Hinteregger 1993]

Temperature optimum:
- 65 °C; Rhodococcus opacus [Moiseeva 2001]

Thermal stability:
- 60 °C (10 min, strongly effected); Delftia acidovorans [Hinteregger 1993]

Storage:
- -20°C, 24 h, complete loss of activity; Delftia acidovorans [Hinteregger 1993]
- 4°C, enzyme concentration 0.45 mg/ml, 50 mM Tris-HCl buffer, pH 7.5, 2 mM MnSO4, 0.2 M NaCl, 50% loss of activity after 3.5 months; Rhodococcus erythropolis [Solyanikova 1995]

Crystal structure:
- crystal structure at 3 A resolution; Cupriavidus necator [Hoier 1994]
- re-evaluation of the crystal structure; Cupriavidus necator [Kleywegt 1996]
- the crystallographic structure of the homooctameric Rho-2-CMCI is solved at 2.5 A resolution by molecular replacement using the coordinates of the structure of chloromuconate cycloisomerase from Pseudomonas putida PRS2000; Rhodococcus opacus [Kolomytseva 2014]

Purification:
- anion-exchange chromatography on DEAE-Toyopearl, hydrophobic chromatography on Phenyl-sepharose with linear gradient (NH4)2SO4, anion-exchange Q3 chromatography and hydrophobic chromatography; Rhodococcus opacus [Kolomytseva 2014]
- partial; Delftia acidovorans [Hinteregger 1993]

Names used:
- 2-chloromuconate cycloisomerase; Rhodococcus opacus [Kolomytseva 2014]
- CMCI; Rhodococcus opacus [Moiseeva 2001]
- Rho-2-CMCl; Rhodococcus opacus [Kolomytseva 2014]
- tfdD; Cupriavidus necator [Kumar 2016]

KM (mM):
- 0.047 2-methyl-cis,cis-muconate; Rhodococcus erythropolis [Solyanikova 1995]
- 0.052 3-fluoro-cis,cis-muconate; Rhodococcus erythropolis [Solyanikova 1995]
- 0.066 3-methyl-cis,cis-muconate; Rhodococcus erythropolis [Solyanikova 1995]
- 0.119 2,4-dichloro-cis,cis-muconate; Rhodococcus erythropolis [Solyanikova 1995]
- 0.173 3-chloro-cis,cis-muconate; Rhodococcus erythropolis [Solyanikova 1995]
- 0.312 2-chloro-cis,cis-muconate; Rhodococcus erythropolis [Solyanikova 1995]
- 6.997 cis,cis-muconate; Rhodococcus erythropolis [Solyanikova 1995]

Organism:
- 1CP; Rhodococcus erythropolis [Solyanikova 1995]
- basonym Alcaligenes eutrophus; Cupriavidus necator [Kleywegt 1996]

kcat (1/s):
- 0.0567 2-methyl-cis,cis-muconate; Rhodococcus erythropolis [Solyanikova 1995]
- 0.8 3-methyl-cis,cis-muconate; Rhodococcus erythropolis [Solyanikova 1995]
- 2.2 2-chloro-cis,cis-muconate; Rhodococcus erythropolis [Solyanikova 1995]
- 22.3 2,4-dichloro-cis,cis-muconate; Rhodococcus erythropolis [Solyanikova 1995]
- 4.33 cis,cis-muconate; Rhodococcus erythropolis [Solyanikova 1995]
- 6.07 3-fluoro-cis,cis-muconate; Rhodococcus erythropolis [Solyanikova 1995]
- 60.7 3-chloro-cis,cis-muconate; Rhodococcus erythropolis [Solyanikova 1995]

pH Optimum:
- 7; Rhodococcus erythropolis [Solyanikova 1995]

pH Range:
- 7.2 8.2 4 C, 36 h, 40 mM Tris-HCl, MOPS or HEPES buffer, enzyme concentration 0.03 mg/ml; Rhodococcus erythropolis [Solyanikova 1995]

References:
[Schmidt 1980a] Schmidt, E.; Knackmuss, H.J. Chemical structure and biodegradability of halogenated aromatic compounds. Conversion of chlorinated muconic acids into maleoylacetic acid (1980), Biochem. J., 192, 339-347.
[Mazur 1994] Mazur, P.; Piecken, W.A.; Budihas, S.R.; Williams, S.E.; Wong, S.; Kozarich, J.W. cis,cis-Muconate lactonizing enzyme from Trichosporon cutaneum: evidence for a novel class of cycloisomerases in eucaryotes (1994), Biochemistry, 33, 1961-1970.
[Hinteregger 1993] Hinteregger, C.; Ferschl, A.; Loidl, M.; Streichsbier, F. Metabolism of aniline and 3-chloroaniline in Pseudomonas acidovorans CA28: evidence of isofunctional muconate cycloisomerases (1993), J. Basic Microbiol., 33, 301-309.
[Solyanikova 1995] Solyanikova, I.P.; Maltseva, O.V.; Vollmer, M.D.; Golovleva, L.A.; Schlömann, M. Characterization of muconate and chloromuconate cycloisomerase from Rhodococcus erythropolis 1CP: indications for functionally convergent evolution among bacterial cycloisomerases (1995), J. Bacteriol., 177, 2821-2826.
[Schmidt 1980b] Schmidt, E.; Remberg, G.; Knackmuss, H.J. Chemical structure and biodegradability of halogenated aromatic compounds. Halogenated muconic acids as intermediates (1980), Biochem. J., 192, 331-337.
[Don 1985] Don, R.H.; Weightman, A.J.; Knackmuss, H.J.; Timmis, K.N. Transposon mutagenesis and cloning analysis of the pathways for degradation of 2,4-dichlorophenoxyacetic acid and 3-chlorobenzoate in Alcaligenes eutrophus JMP134(pJP4) (1985), J. Bacteriol., 161, 85-90.
[Schmidt 1988] Schmidt, E. Bioconversion of 3-chlorobenzoate to 2-chloromuconate controlled by on line HPLC (1988), Appl. Microbiol. Biotechnol., 27, 347-350.
[Ngai 1988] Ngai, K.L.; Ornston, L.N. Abundant expression of pseudomonas genes for chlorocatechol metabolism (1988), J. Bacteriol., 170, 2412-2413.
[Schmidt 1984] Schmidt, E.; Knackmuss, H.J. Production of cis,cis-muconate from benzoate and 2-fluoro-cis,cis-muconate from 3-fluorobenzoate by 3-chlorobenzoate degrading bacteria (1984), Appl. Microbiol. Biotechnol., 20, 351-355.
[Schwien 1988] Schwien, U.; Schmidt, E.; Knackmuss, H.J.; Reineke, W. Degradation of chlorosubstituted aromatic compounds by pseudomonas sp. Strain B13: fate of 3,5-dichlorocatechol (1988), Arch. Microbiol., 150, 78-84.
[Kleywegt 1996] Kleywegt, G.J.; Hoier, H.; Jones, T.A. A re-evaluation of the crystal structure of chloromuconate cycloisomerase (1996), Acta Crystallogr. Sect. D, 52, 858-863.
[Hoier 1994] Hoier, H.; Schlömann, M.; Hammer, A.; Glusker, J.P.; Carrell, H.L.; Goldman, A.; Stezowski, J.J.; Heinemann, U. Crystal structure of chloromuconate cycloisomerase from Alcaligenes eutrophus JMP134(pJP4) at 3 A resolution (1994), Acta Crystallogr. Sect. D, 50, 75-84.
[Sommer 1997] Sommer, C.; G๖risch, H. Enzymology of the degradation of (di)chlorobenzenes by Xanthomonas flavus 14p1 (1997), Arch. Microbiol., 167, 384-391.
[Vollmer 1995] Vollmer, M.D.; Schlömann, M. Conversion of 2-chloro-cis,cis-muconate and its metabolites 2-chloro- and 5-chloromuconolactone by chloromuconate cycloisomerases of pJP4 and pAC27 (1995), J. Bacteriol., 177, 2938-2941.
[Eulberg 1998] Eulberg, D.; Kourbatova, E.M.; Golovleva, L.A.; Schlömann, M. Evolutionary relationship between chlorocatechol catabolic enzymes from Rhodococcus opacus 1CP and their counterparts in proteobacteria: sequence divergence and functional convergence (1998), J. Bacteriol., 180, 1082-1094.
[Moiseeva 2001] Moiseeva, O.V.; Belova, O.V.; Solyanikova, I.P.; Schlomann, M.; Golovleva, L.A. Enzymes of a new modified ortho-pathway utilizing 2-chlorophenol in Rhodococcus opacus 1CP (2001), Biochemistry (Moscow), 66, 548-555.
[Pollmann 2005] Pollmann, K.; Wray, V.; Pieper, D.H. Chloromethylmuconolactones as critical metabolites in the degradation of chloromethylcatechols: recalcitrance of 2-chlorotoluene (2005), J. Bacteriol., 187, 2332-2340.
[Kolomytseva 2014] Kolomytseva, M.; Ferraroni, M.; Chernykh, A.; Golovleva, L.; Scozzafava, A. Structural basis for the substrate specificity and the absence of dehalogenation activity in 2-chloromuconate cycloisomerase from Rhodococcus opacus 1CP (2014), Biochim. Biophys. Acta, 1844, 1541-1549.
[Kumar 2016] Kumar, A.; Trefault, N.; Olaniran, A.O. Microbial degradation of 2,4-dichlorophenoxyacetic acid Insight into the enzymes and catabolic genes involved, their regulation and biotechnological implications (2016), Crit. Rev. Microbiol., 42, 194-208 .